GRR1 (SGD:S000003850)
Organism: Saccharomyces cerevisiae S288C
Type: Gene Ontology causal activity model

Annotated activities:
- GRR1 acts in protein polyubiquitination [mutant phenotype: PMID 16093347]
- GRR1 acts in SCF-dependent proteasomal ubiquitin-dependent protein catabolic process [physical interaction: PMID 10213692]
- GRR1 acts in cellular response to methylmercury [mutant phenotype: PMID 17141224]
- GRR1 acts in mitotic cell cycle G1 arrest in response to pheromone [mutant phenotype: PMID 15942932]
- GRR1 has protein-macromolecule adaptor activity [direct assay: PMID 9819356]
Other statements:
- GRR1 (contributes to ubiquitin-protein transferase activity) [direct assay: PMID 10213692]
- GRR1 (located in cellular bud neck contractile ring) [direct assay: PMID 11080155]
- GRR1 (located in cytoplasm) [direct assay: PMID 11080155]
- GRR1 (located in nucleus) [direct assay: PMID 11080155]
- GRR1 (part of SCF ubiquitin ligase complex) [mutant phenotype: PMID 9736614]